# References for The Synthetic CFTR-like Preferentially Anionic Channel (SCPAC) Family (TC 1.D.298)

Mao, L., S. Hou, L. Shi, J. Guo, B. Zhu, Y. Sun, J. Chang, and P. Xin. (2024). Synthetic anion channels: achieving precise mimicry of the ion permeation pathway of CFTR in an artificial system. Chem Sci 16: 371-377. 39620072